A drug

Properties
Formula: C10H15NO
Exact mass: 165.1154
Mol weight: 165.23

Efficacy
Antihypotensive, Sympathomimetic

Name of this drug: Pholedrine (INN)
KEGG drug D08370

Cross-references
CAS: 370-14-9
PubChem: 96025056
LigandBox: D08370
J-GLOBAL: J5.707J
